Organism: Halothermothrix orenii (strain H 168 / OCM 544 / DSM 9562)

Sub-pathway: chorismate from D-erythrose 4-phosphate and phosphoenolpyruvate
Step 3 of 7: 3-dehydroquinate dehydratase, gene aroQ (Hore_06130), UniProt B8D2E3, EC 4.2.1.10
  3-dehydroquinate = 3-dehydroshikimate + H2O [RHEA:21096]
  Evidence for the pathway: by sequence model
Step 4 of 7: Shikimate dehydrogenase (NADP(+)), gene aroE (Hore_05960), UniProt B8D2C6, EC 1.1.1.25
  shikimate + NADP(+) = 3-dehydroshikimate + NADPH + H(+) [RHEA:17737]
  Evidence for the pathway: by sequence model

Pathway: chorismate biosynthesis (metabolic intermediate biosynthesis) in Halothermothrix orenii (strain H 168 / OCM 544 / DSM 9562).
